Pathway: iron-sulfur cluster biosynthesis
Organism: Pseudomonas aeruginosa (strain LESB58)

Class: Cofactor biosynthesis

Member: Cysteine desulfurase IscS, gene iscS (PLES_11601), UniProt B7UWH7, EC 2.8.1.7
  (sulfur carrier)-H + L-cysteine = (sulfur carrier)-SH + L-alanine [RHEA:43892]
  Cofactors: pyridoxal 5'-phosphate
  Location: Cytoplasm
  Evidence for the pathway: by sequence model
